MNXR133328: aldose 1-dehydrogenase (NAD(+))

Reaction: NADH + D-glucono-1,5-lactone = 2-deoxy-D-galactose + NAD(+)
Not balanced or not checked.
EC numbers: 1.1.1.121 (aldose 1-dehydrogenase (NAD(+)))

The same reaction in each source database:
- SABIO-RK 7257: NAD+ + 2-Deoxy-D-galactose = NADH + H+ + D-Aldonolactone
